EC 3.4.24.23: matrilysin (BRENDA) (part 9 of 10)

Protein in Mus musculus: studied in [McIntyre 2004, Guillen-Ahlers 2008, Kitamura 2009, Chen 2009]; Mmp7 (Q10738) (C57BL/6 mice) [Lynch 2007, Pal 2006, Swee 2008]; Mmp7 (Q10738) [Lindsey 2006, Chen 2008, Rims 2014, Fu 2019]; Mmp7 (Q10738) (C57BL/6J mice) [Sawey 2007]; C57BL/6 mice [Manicone 2009, Ogden 2010]; C57BL/6J mice [Williams 2010]; MMP-7-/- mice and age-matched C57BL/6 mice [Wang 2009b]; male C57/BL6 mice [Chiao 2010]
Natural substrates and products in Mus musculus: matrix metalloproteinase 7 mediates mammary epithelial cell tumorigenesis through the ErbB4 receptor, it upregulates ErbB4 receptor expression, mediates ErbB4 localization in cytoplasm and nucleus, solubilizes the ErbB4 receptor cognate ligand heaprin-bound epidermal growth factor, and mediates the proteolytic processing of ErbB4, overview, MMP-7 shows in vitro and in vivo proliferative activity [Lynch 2007]; connexin-43 + H2O -> ? [Lindsey 2006]; MMP-7 affects connexin-43 levels, electrical conduction, and survival after myocardial infarction, MMP-7 is implicated in post-MI remodeling, overview [Lindsey 2006]; MMP-7 plays a role in innate immunity and participates in the control of the pathogen Chlamydia trachomatis during the early stages of the infection [Pal 2006]; MMP7 is induced upon mucosal injury in several tissues, e.g. in colon mucosa, which can be lethal to mice, enzyme-deficient mice show a much lower mortality rate compared to wild-type mice, overview [Swee 2008]; Notch-1 + H2O -> ? (MMP-7 interacts with the Notch pathway and is required for Notch activation, which leads to dedifferentiation of acinar cells to the nestin-positive transitional cell and further into duct-like epithelia. Besides being necessary for acinar transdifferentiation, it MMP-7 activity is sufficient to induce the process, overview) [Sawey 2007]; MMP-7 cleaves E-cadherin from lung epithelium [Manicone 2009]; N-cadherin + H2O -> ? (recombinant active MMP-7 increases the amount of N-cadherin fragment by 82% and augments apoptosis by 53%) [Williams 2010]; Fibronectin + H2O -> ? (production of protein fragments) [Chiao 2010]; tenascin-C + H2O -> ? (production of protein fragments) [Chiao 2010]; casein + H2O -> ? (degradation) [Fu 2019]; E-cadherin + H2O -> ? (ectodomain shedding) [Fu 2019]; Fibronectin + H2O -> ? (degradation) [Fu 2019]; Gelatin + H2O -> ? (degradation) [Fu 2019]; Proteoglycan + H2O -> ? (degradation) [Fu 2019]; tumor necrosis factor-alpha + H2O -> ? (activation) [Fu 2019]
Substrates and products in Mus musculus: PB-M7vis + H2O -> ? (fluorogenic substrate based on a polyamino amino dendrimer core of 14.2 kDa covalently coupled with an fluorescein-labeled peptide fluorescein(aminohexanoic acid)RPLALWRS(aminohexanoic acid)Cand with tetramethylrhodamine) [McIntyre 2004]; connexin-43 + H2O -> ? (cleavage site determination, overview) [Lindsey 2006]; Notch-1 + H2O -> ? [Sawey 2007]; MMP-7 assay using DQ-gelatin fluorescent substrate [Williams 2010]; N-cadherin + H2O -> ? [Williams 2010]; MMP-7 is an endopeptidase that degrades a broad range of substrates [Fu 2019]
Metals and ions in Mus musculus: Ca2+ (a zinc- and calcium-dependent endopeptidase) [Fu 2019]; Zn2+ (a zinc- and calcium-dependent endopeptidase) [Fu 2019]
Activators (+) in Mus musculus: MMP7 is induced upon mucosal injury in several tissues, e.g. in colon mucosa, which can be lethal to mice, overview [Swee 2008]
Inhibitors (-) in Mus musculus: BB-94 ([4-(N-hydroxyamino)-(2R)-isobutyl-(3S)-(thienylthiomethyl)-succinyl]-L-Phe-N-methylamine) [McIntyre 2004]; tissue inhibitor of metalloproteinase (i.e. TIMP-1. TIMP-1 and matrilysin co-localize and co-immunoprecipitate in wounded primary airway epithelial cultures. TIMP-1-deficient cultures migrate faster, and epithelial cells spread to a greater extent compared with wild-type cultures. TIMP-1 also inhibits matrilysin-mediated cell migration and spreading in vitro. In vivo, TIMP-1 deficiency enhances airway re-epithelialization after naphthalene injury. TIMP-1 and matrilysin co-localize in airway epithelial cells adjacent to the wound edge) [Chen 2008]; sulindac (in sulindac-treated ApcMin/+ mice, a genetic model of human familial adenomatous polyposis, collagen genes, viz. Col1a2, Col5a2, Col6a2, and Col6a3, are upregulated, and matrilysin matrix metalloproteases-7 is downregulated. Mmp7 is found in hot spot areas within the tumors of ApcMin/+ mice treated with the vehicle, but is greatly diminished in those mice treated with sulindac) [Guillen-Ahlers 2008]; batimastat [Williams 2010]; MMP-7 knockout or inhibition retards cleavage of N-cadherin and vascular smooth muscle cell apoptosis, overview [Williams 2010]
KM in Mus musculus: 0.0005 mM for PB-M7vis (25°C, pH 7.4) [McIntyre 2004]
Function in Mus musculus: physiological function (matrilysin regulates pulmonary influx and localization of dendritic cells that express CD103, and E-cadherin cleavage may activate CD103+ dendritic cells to limit inflammation and inhibit fibrosis, overview. Matrilysin effects on CD103-E-cadherin interactions in lung injury, matrilysin expression is increased in lung injury, and it cleaves E-cadherin from injured lung epithelium, overview. Matrilysin regulates pulmonary neutrophil clearance in cronic lung injury, overview) [Manicone 2009]; malfunction (MMP-7 is a proteolytic enzyme that can modify the intestinal microbial replicative niche as well as affect tumorigenesis, and Helicobacter pylori stimulates expression of MMP-7 in gastric epithelial cells in vitro, that may serve to protect the gastric mucosa from pathophysiologic processes which promote carcinogenesis. Enhanced gastritis in Helicobacter pyloriinfected mmp-7-knockout mice is strongly linked to accelerated epithelial cellular turnover. However, more severe inflammation and heightened proliferation and apoptosis are not dependent on MMP-7-mediated bacterial eradication) [Ogden 2010]; physiological function (MMP-7 mediates cleavage of N-cadherin and promotes vascular smooth muscle cell apoptosis, that can lead to thinning of the fibrous cap and plaque instability) [Williams 2010]; MMP-7 expression regulation, high expression of ADAM-12 observed under sustained agonist stimulation acts in a negative feedback loop to inhibit MMP-7 transcription, overview [Wang 2009b]; physiological function (MMP-7 controls the transcription of the disintegrin and metalloproteinase-12, ADAM-12, the major metalloproteinase implicated in cardiac hypertrophy. Matrix metalloproteinase-7 and ADAM-12 form a novel signaling axis in a variety of cardiovascular processes, including hypertension and hypertrophy, overview. Induction of acute hypertension by vasoconstrictors, i.e. catecholamines, angiotensin II, and the nitric oxide synthase inhibitor NG-nitro-L-arginine methyl ester, require the posttranscriptional activation of vascular MMP-7. Sustained agonist stimulation regulates the development and progression of hypertension and hypertrophy processes through posttranscriptional, short-term and transcriptional, long-term mechanisms involving metalloproteinases such as MMP-7 and ADAM-12) [Wang 2009b]; physiological function (MMP-7 deletion improves survival after myocardial infarction) [Chiao 2010]; physiological function (role of MMP7 in colon cancer progression, overview. MMP7 is required for tumor formation, but not for the invasion or fibrosis of the colon cancer whose SMAD4-dependent TGF-beta family signaling is blocked) [Kitamura 2009]
Function in Mus musculus: physiological function (MMP7 is required for cell migration. Lung injury promotes the expression of matrix metalloproteinase-7, which is required for neutrophil recruitment and re-epithelialization. MMP7 shedding of syndecan-1 facilitates re-epithelialization by affecting alpha2beta1 integrin activation. MMP7 releases syndecan-1 restrictions on wound closure, overview) [Chen 2009]; malfunction (MMP-7-deficient mice show educed beta-catenin activation after lung injury or bleomycin treatment) [Rims 2014]; physiological function (the enzyme functions to degrade extracellular matrix and other pericellular substrates including the adherens junction protein E-cadherin to promote wound healing and tissue remodeling. Matrilysin's catalytic activity regulates beta-catenin localization and signaling activation in lung epithelial cells, the enzyme activity releases beta-catenin from the cell membrane after which it is degraded in the cytosol. Matrilysin activity also increases beta-catenin translocation in the presence of a Wnt activating signal) [Rims 2014]; malfunction (MMP-7 knockout mice experience higher mortality, elevated serum creatinine, and more severe histologic lesions after ischemic or toxic insults. Tubular apoptosis and interstitial inflammation are more prominent in MMP-7 knockout kidneys, accompanied by increased expression of FasL and other components of the extrinsic apoptotic pathway, as well as increased expression of pro-inflammatory chemokines. Ablation of MMP-7 promotes tubular cell apoptosis after acute kidney injury (AKI) augmenting renal inflammation, phenotype, overview. Exogenous MMP-7 ameliorates kidney injury in MMP-7 knockout mice after ischemia/reperfusion, mechanism underlying renal protection of MMP-7 in AKI. MMP-7 augmentes c-fos and PCNA expression induced by mitogens-rich serum in renal tubules ex vivo) [Fu 2019]; physiological function (the primary function of MMP-7 is to break down the extracellular matrix by digesting casein, gelatins, fibronectin, and proteoglycan. MMP-7 is also capable of cleaving other substrates and plays a role in E-cadherin ectodomain shedding, tumor necrosis factor-alpha (TNF-alpha) release, and activation of other proteinases. Exogenous MMP-7 ameliorates kidney injury in MMP-7 knockout mice after ischemia/reperfusion. In vitro, MMP-7 protects tubular epithelial cells against apoptosis by directly degrading FasL. In isolated tubules ex vivo, MMP-7 promotes cell proliferation by degrading E-cadherin and thereby liberating beta-catenin, priming renal tubules for regeneration. Mechanism underlying renal protection of MMP-7 in acute kidney injury (AKI), overview) [Fu 2019]
Expression in Mus musculus: up-regulated (Helicobacter pylori stimulates expression of MMP-7 in gastric epithelial cells in vitro) [Ogden 2010]; up-regulated (lung injury promotes the expression of matrix metalloproteinase-7) [Chen 2009]; up-regulated (the enzyme expression is increased in epithelium by bacterial infection, inflammation, fibrosis, and in a lot of carcinomas) [Rims 2014]
Localisation in Mus musculus: extracellular [Sawey 2007, Rims 2014]; extracellular (the enzyme is secreted) [Fu 2019]; MMP-7 is one of the smallest MMPs, and it is synthesized as an inactive zymogen [Fu 2019]
Source tissue in Mus musculus: c57MG cell (mammary gland epithelial cell line) [Lynch 2007]; epithelium [Lynch 2007, Chen 2009]; mammary gland [Lynch 2007]; cardiomyocyte [Lindsey 2006]; heart [Lindsey 2006, Chiao 2010]; macrophage [Lindsey 2006]; colon (MMP7 is induced upon mucosal injury in several tissues, e.g. in colon mucosa, overview) [Swee 2008]; lacrimal gland acinar cell [Sawey 2007]; pancreas [Sawey 2007]; epithelial cell (primary airway epithelial cell air-liquid interface culture. Tissue inhibitor of metalloproteinase TIMP-1 and matrilysin co-localize and co-immunoprecipitate in wounded primary airway epithelial cultures. TIMP-1-deficient cultures migrate faster, and epithelial cells spread to a greater extent compared with wild-type cultures. TIMP-1 also inhibits matrilysin-mediated cell migration and spreading in vitro. In vivo, TIMP-1 deficiency enhances airway re-epithelialization after naphthalene injury. TIMP-1 and matrilysin co-localize in airway epithelial cells adjacent to the wound edge) [Chen 2008]; dendritic cell (antifibrotic pulmonary dendritic cell) [Manicone 2009]; epithelium (lung) [Manicone 2009]; lung [Manicone 2009, Chen 2009]; pulmonary CD103+ dendritic cells are significantly increased in bleomycin-injured wild-type compared with Mmp7-/- mice, and CD103+ leukocytes [Manicone 2009]; MTC-1 cell [Manicone 2009]; gastric epithelial cell [Ogden 2010]; stomach [Ogden 2010]; vascular smooth muscle cell [Williams 2010]; left ventricle [Chiao 2010]; colorectal cancer cell [Kitamura 2009]; A-549 cell [Rims 2014]; lung adenocarcinoma cell [Rims 2014]; lung epithelial cell [Rims 2014]; kidney (MMP-7 is induced in renal tubules following ischemia/reperfusion injury or cisplatin administration, and in folic acid-induced acute kidney injury (AKI)) [Fu 2019]; renal tubule [Fu 2019]
Post-translational modification in Mus musculus: proteolytic modification (activation of pro-MMP-7 by proteolytic cleavage to mature MMP-7) [Lindsey 2006]; proteolytic modification (MMP-7 needs to be posttranslationally activated) [Wang 2009b]; proteolytic modification (MMP-7 is one of the smallest MMPs, and it is synthesized as an inactive zymogen. Upon activation, the N-terminal pro-region is removed through proteolysis, which results in the final active enzyme) [Fu 2019]
Variants in Mus musculus: construction of MMP-7 knockout mice [Lindsey 2006]; construction of MMP-7 knockout mice, which show higher content of pathogens in the small intestine two weeks after vaginal infection with Chlamydia trachomatis mouse pneumonitis as compared to wild-type C57BL/6 mice, because MMP-7 KO mice are deficient in active intestinal alpha-defensins, which play a role in regulating colonization of the gastrointestinal tract by Chlamydia, overview [Pal 2006]; enzyme-deficient MMP7-/- mice show a lower mortality rate compared to wild-type mice in case of colon mucosal injury and inflammation, while neutrophil influx is similar in both cases, overview [Swee 2008]; MMP-7-deficient cells do not show activation of Notch-1, which can be restored by recombinant MMP-7, phenotype, overview [Sawey 2007]; ApcMin/+ Mmp7-/- double-deficient mice demonstrate reciprocal relationships of Mmp7 expression and the levels of the collagens Col1a2, Col5a2, Col6a2, and Col6a3 in vivo [Guillen-Ahlers 2008]; MMP-7 knockout or inhibition retards cleavage of N-cadherin and vascular smooth muscle cell apoptosis, overview [Williams 2010]; knockdown of MMP-7 by siRNA attenuates hypertension, inhibits ADAM-12 overexpression, and prevents cardiac hypertrophy. Resistance to acute hypertension in mice lacking active MMP-7 [Wang 2009b]; construction of MMP-7 null mice that show lower levels of full-length peroxiredoxin-1 and -2 and higher levels of the full-length peroxiredoxin-3, suggesting MMP-7 deletion may also indirectly regulate protein levels through nonenzymatic mechanisms. Null mice also show reduced fibronectin and tenascin-C fragment generation, which is restored by exogenous administration of MMP-7 [Chiao 2010]; introduction of an Mmp7 knockout mutation into the cis-Apc/Smad4 mutant mouse, a model of invasive colon cancer in which SMAD4-dependent TGF-beta family signaling is inactivated. Lack of MMP7 reduces the number and size of tumors in the cis-Apc/Smad4 mice [Kitamura 2009]; generation of MMP-7 knockout mice [Fu 2019]
Subunits in Mus musculus: x * 28000, pro-MMP-7, x * 19000, mature MMP-7 [Lindsey 2006]
Molecular weight in Mus musculus: 19000 Da (x * 28000, pro-MMP-7, x * 19000, mature MMP-7) [Lindsey 2006]; 28000 Da (x * 28000, pro-MMP-7, x * 19000, mature MMP-7) [Lindsey 2006]
Temperature optimum in Mus musculus: 37 °C (assay at) [Williams 2010]
Application in Mus musculus: analysis (use of substrate PB-M7vis as a proteolytic beacon and optical molecular imaging contrast reagent for in vivo detection of enzyme activity) [McIntyre 2004]; pharmacology (in sulindac-treated ApcMin/+ mice, a genetic model of human familial adenomatous polyposis, collagen genes, viz. Col1a2, Col5a2, Col6a2, and Col6a3, are upregulated, and matrilysin matrix metalloproteases-7 is downregulated. Mmp7 is found in hot spot areas within the tumors of ApcMin/+ mice treated with the vehicle, but is greatly diminished in those mice treated with sulindac) [Guillen-Ahlers 2008]
Names used in Mus musculus: Matrix metalloproteinase 7 [Lynch 2007, Swee 2008, Sawey 2007, Kitamura 2009]; MMP-7 [Lynch 2007, Lindsey 2006, Pal 2006, Sawey 2007, Manicone 2009, Ogden 2010, Williams 2010, Wang 2009b, Chiao 2010, Rims 2014, Fu 2019]; Matrix metalloproteinase-7 [Lindsey 2006, Pal 2006, Swee 2008, Manicone 2009, Ogden 2010, Wang 2009b, Chiao 2010, Chen 2009, Fu 2019]; MMP7 [Swee 2008, Kitamura 2009, Chen 2009]; matrix metalloprotease-7 [Williams 2010]

Protein in Rattus norvegicus: studied in [Quantin 1989, Woessner 1988, Abramson 1995, Welch 1995, Woessner 1995]; rat, Sprague-Dawley [Yu 2000]; Mmp7 (P50280) (LEW.1A and LEW.1W rats) [Jovanovic 2008]; Sprague Dawley rats, spontaneously hypertensive rats and age-matched Wistar-Kyoto rats [Wang 2009b]
Natural substrates and products in Rattus norvegicus: the enzyme is involved in the pivotal wingless-type signaling pathway and in tolerance of MHC-incompatible allografts, overview [Jovanovic 2008]
Substrates and products in Rattus norvegicus: casein + H2O -> ? [Quantin 1989]; Fibronectin + H2O -> ? [Quantin 1989, Woessner 1988]; Gelatin + H2O -> ? (type III) [Quantin 1989, Woessner 1988]; Gelatin + H2O -> ? (type IV) [Quantin 1989, Woessner 1988]; Gelatin + H2O -> ? (type V) [Quantin 1989, Woessner 1988]; Gelatin + H2O -> ? (type I) [Quantin 1989, Woessner 1988]; Azocoll + H2O -> ? [Woessner 1988]; Dinitrophenyl-Pro-Leu-Gly-Ile-Ala-Gly-Pro-D-Arg + H2O -> ? [Woessner 1988]; Gelatin + H2O -> ? (digests the alpha2(I) chain of gelatin in preference to the alpha1(I) chain) [Woessner 1988]; Insulin B-chain + H2O -> ? (cleavage at 2 points: Ala14-Leu15 and Tyr16-Leu17) [Woessner 1988]; phenylazo-Pro-Leu-Gly-Pro-D-Arg [Woessner 1988]; collagens of type I, III or V [Woessner 1988]; Proteoglycan + H2O -> ? [Woessner 1988]; Gelatin + H2O -> ? (cleaves the alpha2(I) chain of rat gelatin producing major cuts at Gly713-Ile714, Gly775-Leu776, Gly809-Ile810) [Abramson 1995]; rat and human enzyme do not activate rat collagenase 3 [Abramson 1995]; maximum activation of human interstitial collagenase 1 (pro-matrix metalloproteinase 1) when added in presence of 4-aminophenylmercuric acetate by cleaving the Gln80-Phe81 bond [Abramson 1995]; bovine carboxymethylated-transferrin + H2O -> ? [Yu 2000]; pig gelatin type A + H2O -> ? [Yu 2000]; casein + H2O -> ? (non-specific substrate used in zymography) [Wang 2009b]
Metals and ions in Rattus norvegicus: Ca2+ (required) [Woessner 1988]; Co2+ (partial activation) [Woessner 1988]; Sr2+ (partial activation) [Woessner 1988]; Zinc (zinc is the metal at the active center) [Woessner 1988]
Activators (+) in Rattus norvegicus: heparin (enhances activity 15fold) [Yu 2000]; enzyme expression is upregulated in kidneys that are MHC-incompatible allografts but are tolerated through induction by the administration of anti-donor class II antibodies, as part of the pivotal non-canonical wingless-type signaling pathway, overview [Jovanovic 2008]
Inhibitors (-) in Rattus norvegicus: 1,10-phenanthroline [Woessner 1988]; DTT [Woessner 1988]; not: phosphoramidon; Zincov [Woessner 1988]; Ovostatin [Woessner 1988]; Hydroxamate [Abramson 1995]; Pseudopeptide inhibitors [Abramson 1995]
Function in Rattus norvegicus: MMP-7 expression regulation, high expression of ADAM-12 observed under sustained agonist stimulation acts in a negative feedback loop to inhibit MMP-7 transcription, overview [Wang 2009b]; physiological function (MMP-7 controls the transcription of the disintegrin and metalloproteinase-12, ADAM-12, the major metalloproteinase implicated in cardiac hypertrophy. Matrix metalloproteinase-7 and ADAM-12 form a novel signaling axis in a variety of cardiovascular processes, including hypertension and hypertrophy, overview. Induction of acute hypertension by vasoconstrictors, i.e. catecholamines, angiotensin II, and the nitric oxide synthase inhibitor NG-nitro-L-arginine methyl ester, require the posttranscriptional activation of vascular MMP-7. Sustained agonist stimulation regulates the development and progression of hypertension and hypertrophy processes through posttranscriptional, short-term and transcriptional , ong-term mechanisms involving metalloproteinases such as MMP-7 and ADAM-12) [Wang 2009b]
Source tissue in Rattus norvegicus: uterus [Quantin 1989, Woessner 1988, Abramson 1995]; heart (expression analysis in hearts after transplantation, overview) [Jovanovic 2008]; kidney (expression analysis in kidneys after transplantation, overview) [Jovanovic 2008]; vascular smooth muscle cell [Jovanovic 2008]; heart [Wang 2009b]
Post-translational modification in Rattus norvegicus: proteolytic modification (MMP-7 needs to be posttranslationally activated) [Wang 2009b]
Variants in Rattus norvegicus: E198Q (site-directed mutagenesis) [Yu 2000]; MMP-7 gene knockout or knockdown of MMP-7 by RNA interference, results in attenuation of hypertension and stops development of cardiac hypertrophy in spontaneously hypertensive rats, and in decreased levels of myocardial ADAM-12 mRNA [Wang 2009b]
Subunits in Rattus norvegicus: x * 19000, active form, SDS/DTT-PAGE [Woessner 1988]; x * 28000, latent form, SDS/DTT-PAGE [Woessner 1988]
Molecular weight in Rattus norvegicus: 14000 Da (rat, active form, gel filtration) [Woessner 1988]; 19000 Da (x * 19000, active form, SDS/DTT-PAGE) [Woessner 1988]; 26000 Da (rat, latent form, gel filtration) [Woessner 1988]; 28000 Da (x * 28000, latent form, SDS/DTT-PAGE) [Woessner 1988]; 25000 Da (activated form, Western blotting) [Yu 2000]; 28000 Da (proform, Western blotting) [Yu 2000]
pH optimum in Rattus norvegicus: 7 (azocoll, proteoglycan) [Woessner 1988]
pH range in Rattus norvegicus: 5.5-8.8 (5.5: about 30% of activity maximum, 8.8: about 40% of activity maximum) [Woessner 1988]
Temperature optimum in Rattus norvegicus: 37 °C (assay at) [Abramson 1995]
Cloning in Rattus norvegicus: recombinant proMMP-7 expressed in Escherichia coli BL21(DE3) [Yu 2000]
Purification in Rattus norvegicus: recombinant enzyme [Yu 2000]
Application in Rattus norvegicus: medicine (MMP-7 promotes tolerance of incompatibel allografts and may help in development of strategies to improve long-term graft outcome in transplantation) [Jovanovic 2008]
Names used in Rattus norvegicus: Matrix metalloproteinase 7 [Yu 2000, Jovanovic 2008]; MMP-7 [Yu 2000, Wang 2009b]; MMP7 [Jovanovic 2008]; Matrix metalloproteinase-7 [Wang 2009b]

Protein in Mammalia: enzyme is obtained by transfection of linearized PEE12 PUMP expression vector into NSO mouse myeloma cells [Sires 1993]; expression in Escherichia coli and Chinese hamster ovary cells, expression vector pGEX-2T [Soler 1994]; expressed in NSO mouse myeloma cells [Sires 1994]; a His6-NH2 terminally tagged form of matrilysin expressed in Escherichia coli [Smith 1995]; studied in [Yuan 1994]
Natural substrates and products in Mammalia: potentially important role of the enzyme in disruption of basement membranes by tumor or inflammatory cells [Sires 1993]; apart from its activity against extracellular matrix, the enzyme provides a mechanism for the regulation of leukocyte elastase activity through its capacity to degrade alpha1-antitrypsin [Sires 1994]
Substrates and products in Mammalia: entactin + H2O -> peptide fragment ranging from 29000 to 115000 MW (basement membrane protein which bridges laminin and type IV collagen, enzyme produces multiple but distict cleavages in entactin resulting in peptide fragments ranging from 29000 to 115000 MW, cleavage sites: Glu34-Leu35, Gly275-Leu276, Ala637-Leu638, Cys747-Ile748) [Sires 1993]; alpha1-antitrypsin + H2O -> ? (a single cleavage at the Phe352-Leu353 peptide bond, a locus within active-site loop produces 2 fragments of approximately 50000 MW and 4000 MW) [Sires 1994]; rapid identification of highly active and selective substrates using bacteriophage peptide display libraries [Smith 1995]
Metals and ions in Mammalia: promatrilysin and matrilysin do not contain significant amounts of Fe, Cu, Mn, or Ni [Soler 1994]; Zinc (two metal binding sites at which zinc is bound firmly and possibly a third site at which it is bound weakly) [Soler 1994]; Zinc (2.36 (promatrilysin expressed in Escherichia coli), 2.13 (promatrilysin expressed in Chinese hamster ovary cells)) [Soler 1994]; Zinc (2.22 (activated enzyme)) [Soler 1994]; Ca2+ (two zinc and two calciums are required for inhibitor binding) [Yuan 1994]; electrospray mass spectrometry study of metal ions in matrilysin [Yuan 1994]; Zinc (two zinc and two calcium ions are required for inhibitor binding) [Yuan 1994]
Inhibitors (-) in Mammalia: carboxylate [Sires 1994]; two zinc and two calciums are required for inhibitor binding [Yuan 1994]
KM in Mammalia: 0.00089 mM for entactin [Sires 1993]; highly active and selective substrates produced by using bacteriophage peptide display libraries [Smith 1995]
kcat in Mammalia: turnover of highly active and selective substrates produced by using bacteriophage peptide display libraries [Smith 1995]
Temperature optimum in Mammalia: 37 °C (assay at) [Sires 1993]

References:
[Quantin 1989] Quantin, B.; Murphy, G.; Breathnach, R. Pump-1 cDNA codes for a protein with characteristics similar to those of classical collagenase family members (1989), Biochemistry, 28, 5327-5334.
[Woessner 1988] Woessner, J.F.; Taplin, C.J. Purification and properties of a small latent matrix metalloproteinase of the rat uterus (1988), J. Biol. Chem., 263, 16918-16925.
[Sires 1993] Sires, U.I.; Griffin, G.L.; Broekelmann, T.J.; Mecham, R.P.; Murphy, G.; Chung, A.E.; Welgus, H.G.; Senior, R.M. Degradation of entactin by matrix metalloproteinases. Susceptibility to matrilysin and identification of cleavage sites (1993), J. Biol. Chem., 268, 2069-2074.
[Soler 1994] Soler, D.; Nomizu, T.; Brown, W.E.; Chen, M.; Ye, Q.Z.; van Wart, H.E.; Auld, D.S. Zinc content of promatrilysin, matrilysin and the stromelysin catalytic domain (1994), Biochem. Biophys. Res. Commun., 201, 917-923.
[Sires 1994] Sires, U.I.; Murphy, G.; Baragi, V.M.; Fliszar, C.J.; Welgus, H.G.; Senior, R.M. Matrilysin is much more efficient than other matrix metalloproteinases in the proteolytic inactivation of alpha 1-antitrypsin (1994), Biochem. Biophys. Res. Commun., 204, 613-620.
[Smith 1995] Smith, M.M.; Shi, L.; Navre, M. Rapid identification of highly active and selective substrates for stromelysin and matrilysin using bacteriophage peptide display libraries (1995), J. Biol. Chem., 270, 6440-6449.
[Abramson 1995] Abramson, S.R.; Conner, G.E.; Nagase, H.; Neuhaus, I.; Woessner, J.F. Characterization of rat uterine matrilysin and its cDNA. Relationship to human pump-1 and activation of procollagenases (1995), J. Biol. Chem., 270, 16016-16022.
[Welch 1995] Welch, A.R.; Holman, C.M.; Browner, M.F.; Gehring, M.R.; Kan, C.C.; van Wart, H.E. Purification of human matrilysin produced in Escherichia coli and characterization using a new optimized fluorogenic peptide substrate (1995), Arch. Biochem. Biophys., 324, 59-64.
[Woessner 1995] Woessner, J.F. Matrilysin (1995), Methods Enzymol., 248, 485-495.
[Yuan 1994] Yuan, Z.; Feng, R.; Castelhano, A.; Billedeau, R. Electrospray mass spectrometry study of metal ions in matrilysin. Evidence that two zincs and two calciums are required for inhibitor binding (1994), Ann. N. Y. Acad. Sci., 732, 489-492.
[Yu 2000] Yu, W.H.; Woessner, J.F.Jr. Heparan sulfate proteoglycans as extracellular docking molecules for matrilysin (matrix metalloproteinase 7) (2000), J. Biol. Chem., 275, 4183-4191.
[McIntyre 2004] McIntyre, J.O.; Fingleton, B.; Wells, K.S.; Piston, D.W.; Lynch, C.C.; Gautam, S.; Matrisian, L.M. Development of a novel fluorogenic proteolytic beacon for in vivo detection and imaging of tumour-associated matrix metalloproteinase-7 activity (2004), Biochem. J., 377, 617-628.
[Lynch 2007] Lynch, C.C.; Vargo-Gogola, T.; Martin, M.D.; Fingleton, B.; Crawford, H.C.; Matrisian, L.M. Matrix metalloproteinase 7 mediates mammary epithelial cell tumorigenesis through the ErbB4 receptor (2007), Cancer Res., 67, 6760-6767.
[Lindsey 2006] Lindsey, M.L.; Escobar, G.P.; Mukherjee, R.; Goshorn, D.K.; Sheats, N.J.; Bruce, J.A.; Mains, I.M.; Hendrick, J.K.; Hewett, K.W.; Gourdie, R.G.; Matrisian, L.M.; Spinale, F.G. Matrix metalloproteinase-7 affects connexin-43 levels, electrical conduction, and survival after myocardial infarction (2006), Circulation, 113, 2919-2928.
[Pal 2006] Pal, S.; Schmidt, A.P.; Peterson, E.M.; Wilson, C.L.; de la Maza, L.M. Role of matrix metalloproteinase-7 in the modulation of a Chlamydia trachomatis infection (2006), Immunology, 117, 213-219.
[Jovanovic 2008] Jovanovic, V.; Dugast, A.S.; Heslan, J.M.; Ashton-Chess, J.; Giral, M.; Degauque, N.; Moreau, A.; Pallier, A.; Chiffoleau, E.; Lair, D.; Usal, C.; Smit, H.; Vanhove, B.; Soulillou, J.P.; Brouard, S. Implication of matrix metalloproteinase 7 and the noncanonical wingless-type signaling pathway in a model of kidney allograft tolerance induced by the administration of anti-donor class II antibodies (2008), J. Immunol., 180, 1317-1325.
[Swee 2008] Swee, M.; Wilson, C.L.; Wang, Y.; McGuire, J.K.; Parks, W.C. Matrix metalloproteinase-7 (matrilysin) controls neutrophil egress by generating chemokine gradients (2008), J. Leukoc. Biol., 83, 1404-1412.
[Sawey 2007] Sawey, E.T.; Johnson, J.A.; Crawford, H.C. Matrix metalloproteinase 7 controls pancreatic acinar cell transdifferentiation by activating the Notch signaling pathway (2007), Proc. Natl. Acad. Sci. USA, 104, 19327-19332.
[Chen 2008] Chen, P.; McGuire, J.K.; Hackman, R.C.; Kim, K.H.; Black, R.A.; Poindexter, K.; Yan, W.; Liu, P.; Chen, A.J.; Parks, W.C.; Madtes, D.K. Tissue inhibitor of metalloproteinase-1 moderates airway re-epithelialization by regulating matrilysin activity (2008), Am. J. Pathol., 172, 1256-1270.
[Guillen-Ahlers 2008] Guillen-Ahlers, H.; Buechler, S.A.; Suckow, M.A.; Castellino, F.J.; Ploplis, V.A. Sulindac treatment alters collagen and matrilysin expression in adenomas of ApcMin/+ mice (2008), Carcinogenesis, 29, 1421-1427.
[Manicone 2009] Manicone, A.M.; Huizar, I.; McGuire, J.K. Matrilysin (matrix metalloproteinase-7) regulates anti-inflammatory and antifibrotic pulmonary dendritic cells that express CD103 (alphaEbeta7-integrin) (2009), Am. J. Pathol., 175, 2319-2331.
[Ogden 2010] Ogden, S.R.; Noto, J.M.; Allen, S.S.; Patel, D.A.; Romero-Gallo, J.; Washington, M.K.; Fingleton, B.; Israel, D.A.; Lewis, N.D.; Wilson, K.T.; Chaturvedi, R.; Zhao, Z.; Shyr, Y.; Peek, R.M. Matrix metalloproteinase-7 and premalignant host responses in Helicobacter pylori-infected mice (2010), Cancer Res., 70, 30-35.
[Williams 2010] Williams, H.; Johnson, J.L.; Jackson, C.L.; White, S.J.; George, S.J. MMP-7 mediates cleavage of N-cadherin and promotes smooth muscle cell apoptosis (2010), Cardiovasc. Res., 87, 137-146.
[Wang 2009b] Wang, X.; Chow, F.L.; Oka, T.; Hao, L.; Lopez-Campistrous, A.; Kelly, S.; Cooper, S.; Odenbach, J.; Finegan, B.A.; Schulz, R.; Kassiri, Z.; Lopaschuk, G.D.; Fernandez-Patron, C. Matrix metalloproteinase-7 and ADAM-12 (a disintegrin and metalloproteinase-12) define a signaling axis in agonist-induced hypertension and cardiac hypertrophy (2009), Circulation, 119, 2480-2489.
[Chiao 2010] Chiao, Y.A.; Zamilpa, R.; Lopez, E.F.; Dai, Q.; Escobar, G.P.; Hakala, K.; Weintraub, S.T.; Lindsey, M.L. In vivo matrix metalloproteinase-7 substrates identified in the left ventricle post-myocardial infarction using proteomics (2010), J. Proteome Res., 9, 2649-2657.
[Kitamura 2009] Kitamura, T.; Biyajima, K.; Aoki, M.; Oshima, M.; Taketo, M. Matrix metalloproteinase 7 is required for tumor formation, but dispensable for invasion and fibrosis in SMAD4-deficient intestinal adenocarcinomas (2009), Lab. Invest., 89, 98-105.
[Chen 2009] Chen, P.; Abacherli, L.E.; Nadler, S.T.; Wang, Y.; Li, Q.; Parks, W.C. MMP7 shedding of syndecan-1 facilitates re-epithelialization by affecting alpha2beta1 integrin activation (2009), PLoS ONE, 4, e6565.
[Rims 2014] Rims, C.; McGuire, J. Matrilysin (MMP-7) catalytic activity regulates beta-catenin localization and signaling activation in lung epithelial cells (2014), Exp. Lung Res., 40, 126-136.
[Fu 2019] Fu, H.; Zhou, D.; Zhu, H.; Liao, J.; Lin, L.; Hong, X.; Hou, F.F.; Liu, Y. Matrix metalloproteinase-7 protects against acute kidney injury by priming renal tubules for survival and regeneration (2019), Kidney Int., 95, 1167-1180 .